Target: NDST3
Organism: Homo sapiens
Identifier: O95803
Protein name: Bifunctional heparan sulfate N-deacetylase/N-sulfotransferase 3

Regulation collected from pathway and interaction resources:
AR (Androgen receptor) regulates transcription of NDST3 [HTRIdb; PMID 20610535]

Intercellular roles and location: intracellular, transmembrane, transmembrane predicted